A KEGG ortholog group

## Functional classification
- KEGG Orthology (KO) > Brite Hierarchies > Protein families: genetic information processing > Membrane trafficking
- Membrane trafficking > Protein recycling > Rab GTPases and associated proteins > Rab11 associated proteins

This ortholog is WD repeat-containing protein 44.
KEGG ortholog K20241
Symbol: WDR44, RAB11BP

## Genes in model organisms
- Homo sapiens (human): WDR44
- Mus musculus (house mouse): Wdr44
- Drosophila melanogaster (fruit fly): CG34133
- Caenorhabditis elegans (nematode): sym-4
- Saccharomyces cerevisiae (budding yeast): LAF1
- Arabidopsis thaliana (thale cress): AT2G37670, AT3G15470
- Rattus norvegicus (rat): Wdr44
- Danio rerio (zebrafish): wdr44
- Schizosaccharomyces pombe (fission yeast): wdr44
- Oryza sativa japonica (Japanese rice): 4330099, 4337413, 9269146

## References
- Mammoto A et al. Rab11BP/Rabphilin-11, a downstream target of rab11 small G protein implicated in vesicle recycling. J Biol Chem 274:25517-24 (1999) doi:10.1074/jbc.274.36.25517
